Participants:
- a 1,N(2)-etheno-2'-deoxyguanosine in single-stranded DNA: GENERIC:17911; reactive part 1,N(2)-etheno-dGMP residue (CHEBI:189586)
- 2-oxoglutarate [2-oxoglutarate(2−)]: CHEBI:16810; formula C5H4O5, charge -2; SMILES O=C([O-])CCC(=O)C(=O)[O-]
- O2 [dioxygen]: CHEBI:15379; formula O2, charge 0; SMILES O=O
- H2O [water]: CHEBI:15377; formula H2O, charge 0; SMILES O
- a 2'-deoxyguanosine in single-stranded DNA: GENERIC:17913; reactive part dGMP residue (CHEBI:85445)
- glyoxal: CHEBI:34779; formula C2H2O2, charge 0; SMILES O=CC=O
- succinate [succinate(2−)]: CHEBI:30031; formula C4H4O4, charge -2; SMILES O=C([O-])CCC(=O)[O-]
- CO2 [carbon dioxide]: CHEBI:16526; formula CO2, charge 0; SMILES O=C=O
Reaction SMILES (left to right): *O[C@H]1C[C@H](N2C=NC3=C2N=C2NC=CN2C3=O)O[C@@H]1COP(*)(=O)[O-].O=C([O-])CCC(=O)C(=O)[O-].O=O.[H]O[H]>>*O[C@H]1C[C@H](N2C=NC3=C2N=C(N)NC3=O)O[C@@H]1COP(*)(=O)[O-].[H]C(=O)C([H])=O.O=C([O-])CCC(=O)[O-].O=C=O
Status: approved, chemically balanced.

Literature: PMID:25797601

These participants make up RHEA:70483: a 1,N(2)-etheno-2'-deoxyguanosine in single-stranded DNA + 2-oxoglutarate + O2 + H2O = a 2'-deoxyguanosine in single-stranded DNA + glyoxal + succinate + CO2
